3-Chloroallyl aldehyde (cpd30045) in ModelSEED biochemistry

Formed in:
- trans-3-Chloro-2-propene-1-ol <=> 2 H+ + 3-Chloroallyl aldehyde (rxn34308)
Consumed in:
- H2O + 3-Chloroallyl aldehyde <=> 2 H+ + trans-3-Chloroacrylic acid (rxn34309)